Hexanones
Homo sapiens, Comparative Toxicogenomics Database, MeSH D006588

Hexanones results in decreased expression of protein:
- CCND1, CCND3, CCNE1, RB1 (PMID 14757120)

Hexanones results in decreased expression of mRNA:
- CCND1, CCNE1 (PMID 14757120)

Hexanones results in decreased activity of protein:
- MAPK1, MAPK3 (PMID 14757120)

Hexanones results in increased phosphorylation of protein:
- AKT1 (PMID 14757120)

Hexanones results in increased expression of mRNA:
- CCNG2 (PMID 14757120)

Hexanones results in decreased phosphorylation of protein:
- RB1 (PMID 14757120)

Interactions in context:
- [AKR1B1 protein results in increased reduction of 2,3-hexanedione] which results in increased chemical synthesis of Hexanones (PMID 23295224)
- [AKR1B1 protein results in increased reduction of Hexanones] which results in increased chemical synthesis of propioin (PMID 23295224)
- [AKR1B10 protein results in increased reduction of 2,3-hexanedione] which results in increased chemical synthesis of Hexanones (PMID 23295224)
- [AKR1B10 protein results in increased reduction of Hexanones] which results in increased chemical synthesis of propioin (PMID 23295224)
- Wortmannin inhibits the reaction [Hexanones results in increased phosphorylation of AKT1 protein] (PMID 14757120)
